MNXR155415: Ubiquinol-8cytochromecreductase,ComplexIII

Reaction: 4 PMF (MNXM01) [side 1] + Menaquinol4 (MNXM1093391) [side 1] + 2 Ferricytochrome c (MNXM731954) [side 1] = 4 PMF (MNXM01) [side 2] + Menaquinone4 (MNXM1093392) [side 1] + 2 Ferrocytochrome C (MNXM1108006) [side 1]
Not balanced or not checked. Transport between compartments.
Compounds:
- PMF (MNXM01; mnx:PMF), H, charge 1, SMILES [H+]
- Menaquinol4 (MNXM1093391; biggM:mql4)
- Ferricytochrome c (MNXM731954; biggM:ficytC), C42H52FeN8O6S2, charge 1, SMILES CNC(=O)C(N)CSC(C)C1=C2/C=C3\N=C(/C=C4[N-]C(=C\C5=N/C(=C\C(=C1C)[N-]2)C(C)=C5CCC(=O)O)\C(CCC(=O)O)=C\4C)C(C(C)SCC(N)C(=O)NC)=C3C.[Fe+3]
- Menaquinone4 (MNXM1093392; biggM:mqn4)
- Ferrocytochrome C (MNXM1108006; biggM:focytC), C42H52FeN8O6S2, charge 0, SMILES CNC(=O)C(N)CSC(C)C1=C2/C=C3\N=C(/C=C4[N-]C(=C\C5=N/C(=C\C(=C1C)[N-]2)C(C)=C5CCC(=O)O)\C(CCC(=O)O)=C\4C)C(C(C)SCC(N)C(=O)NC)=C3C.[Fe+2]

The same reaction in each source database:
- BiGG CYOR_mqn4m (Ubiquinol-8cytochromecreductase,ComplexIII): 4 H+ [cytosol] + 2 Ferrocytochrome C [mitochondrion] + Menaquinone4 [mitochondrion] = 2 H+ [mitochondrion] + 2 Ferricytochrome c [mitochondrion] + Menaquinol4 [mitochondrion]
